mTOR signaling pathway
mTOR signaling in protein homeostasis. Crystal S Conn, et al. Cell Cycle. 2011 Jun 15;10(12):1940-1947. PMC3154417, F2

mTOR signaling pathway. mTORC1 and mTORC2 receive distinct upstream signals from both extracellular and intracellular stimuli and have different downstream targets. Notably, interconnection between mTORC1 and mTORC2 occurs at several levels. For example, one of the mTORC2 downstream targets, Akt, serves as an upstream regulator of mTORC1, whereas one important mTORC1 target ribosome acts as an activator of mTORC2. Most of the signaling components are involved in growth and aging, and lots of mutations have been found in human diseases such as cancer. For simplicity, only typical mTOR components are shown. See the main text for details.

Automatic matches of the figure's words to Homo sapiens gene names (unchecked): PTEN, TSC1, TSC2, MTOR, RHEB, RHO
